Model illustrating the role of Ca2+/calmodulin (CaM) in regulation of heat shock response and H2O2 homeostasis in plants
Abiotic stress responses in plants: roles of calmodulin-regulated proteins. Amardeep S. Virdi, et al. Front Plant Sci. 2015;6:809. PMC4604306, F2

A model illustrating the role of Ca2+/calmodulin (CaM) in regulation of heat shock response and H2O2 homeostasis in plants. Changes in plasma membrane (PM) fluidity due to heat stress result in activation of phospholipase D (PLD) and phosphatidylinositol-4-phosphate 5-kinase (PIP kinase), and consequently the accumulation of various lipid signaling molecules such as phosphatidic acid (PA) and phosphatidylinositol-4, 5-bisphosphate (PIP2; Mishkind et al., ). Thermal stress also activates phospholipase C which converts PIP2 into diacyl glycerol (DAG) and D-myo-inositol-1,4,5-trisphosphate (IP3). IP3 may be phosphorylated and converted into IP6 that interacts with endoplasmic reticulum (ER)-localized Ca2+-channels thus resulting in release of Ca2+ from intracellular stores (Mishkind et al., ; Mittler et al., ). Rapid influx of extracellular Ca2+ in the cell can also occur due to temperature-induced activation of the PM-localized cyclic nucleotide gated channels (CNGCs) which are non-selective inward cation channels. The CNGC may be activated by heat stress-induced rapid burst in H2O2 levels (Pei et al., ) by cyclic adenosine monophosphate (cAMP) that is produced by heat stress-activated adenylyl cyclase (Köhler et al., ) and/or by PA (Mittler et al., ). The thermal stress-induced increase in [Ca2+]cyt leads to conversion of ApoCaM to Ca2+-CaM. The expression of HSP genes is repressed in the absence of heat stress which is proposed to be due to interaction of heat shock factors (HSFs) with HSP90 (Zou et al., ) and/or HSP70 (Sun et al., ). The Ca2+-CaM and the denatured proteins, produced as a result of unfolded protein response (UPR) due to reactive oxygen species (ROS)-mediated oxidation, bind to HSP70/HSP90, thereby releasing the HSFs (Yamada and Nishimura, ; Virdi et al., , ). H2O2 acts upstream of NO which regulates the expression of AtCaM3 through modulation of the binding of HSF to the heat shock elements (HSEs; Wang et al., ). The temperature-induced increase in NO leads to enhanced levels of AtCaM3, that then binds to Ca2+ and activates the protein kinase AtCBK3 (Arabidopsis thaliana Ca2+-CaM-binding Kinase 3), resulting in phosphorylation and trimerization of HSFs which are then translocated to the nucleus (Queitsch et al., ). The interaction of activated HSFs with HSEs leads to synthesis of HSPs. Dephosphorylation of the HSFs at selected amino acid residues by a nuclear-localized Ca2+-CaM-binding phosphatase (PP7) may lead to continuous activation of heat shock-regulon (HSR) but the precise mechanism is still not understood. The heat shock response through Ca2+-CaM-mediated regulation of WRKY transcription factors appears to be independent of HSF-mediated pathway. The WRKY39, after binding to Ca2+-CaM, interacts with the W-box elements present in the upstream promotor regions of different genes involved in thermotolerance. The ER also plays a critical role in thermal adaptation through UPR-induced release of ER membrane-tethered transcription factors such as bZIP17/bZIP28/bZIP60, which after release are translocated to the nucleus and activate the transcription of genes encoding ER-chaperones and brassinosteroid-signaling pathway related genes (Che et al., ; Deng et al., ). The intracellular levels of H2O2 under stress also appear to be maintained through Ca2+-CaM (Wang et al., ). The H2O2-induced activation of CNGCs (Pei et al., ) results in an increase in the [Ca2+]cyt (Price et al., ) that further activates NADPH oxidase that converts NADPH to H2O2 (Keller et al., ). The conversion of NAD+ to NADPH is catalyzed by NAD kinase that is also modulated through Ca2+-CaM (Harding et al., ). These observations, therefore, suggest the presence of an intricate feedback regulation through Ca2+/CaM pathway which allows the plants to maintain H2O2 homeostasis. BiP, binding immunoglobulin protein; ER, endoplasmic reticulum; HS, heat stress; NE, nuclear envelop; PM, plasma membrane.
